Type: synthetic organic

Targets:
glycogen synthase kinase 3 alpha [GSK3A] (inhibitor, inhibition; pIC50 6.2; human; PMID 38335967)
polo like kinase 2 [PLK2] (inhibitor, inhibition; pIC50 6.2; human; PMID 38335967)

Ligand: rucaparib metabolite M324